Organism: Mus musculus

Receptors in cell-cell communication lists:
Egfr (Epidermal growth factor receptor): listed by NicheNet v1, Yuzwa 2016; predicted
Itpr3 (Inositol 1,4,5-trisphosphate-gated calcium channel ITPR3): listed by NicheNet v1, Yuzwa 2016; predicted
Anxa6 (Annexin A6): listed by NicheNet v1; predicted
Mtnr1a (Melatonin receptor type 1A): listed by NicheNet v1; predicted
Mtnr1b (Melatonin receptor type 1B): listed by NicheNet v1; predicted
Thrap3 (Thyroid hormone receptor-associated protein 3): listed by Yuzwa 2016

Ligand: Gmfb
Protein name: Glia maturation factor beta